MNXR186076: reaction in the MetaNetX namespace

Reaction: diphosphate (MNXM11) + H(+) (MNXM1) + AMP (MNXM728294) + baumannoferrin B (MNXM818902) = 2-oxoglutarate (MNXM1368744) + ATP (MNXM3) + N5-2,4-diaminobutanoate-N1-citryl-N3-decanoyl-N3-hydroxy-1,3-diaminopropane (MNXM818903)
Mass and charge balanced.
Compounds:
- diphosphate (MNXM11; chebi:33019), HO7P2, charge -3, SMILES [H]OP(=O)([O-])OP(=O)([O-])[O-]
- H(+) (MNXM1; mnx:PROTON), H, charge 1, SMILES [H+]
- AMP (MNXM728294; chebi:456215), C10H12N5O7P, charge -2, SMILES NC1=NC=NC2=C1N=CN2[C@@H]1O[C@H](COP(=O)([O-])[O-])[C@@H](O)[C@H]1O
- baumannoferrin B (MNXM818902; metacycM:CPD-21010), C28H43N4O13, charge -3, SMILES CCCCCCCCCC(=O)N(O)CCCNC(=O)CC(O)(CC(=O)NCCC(C(=O)[O-])N1C(=O)CCC1(O)C(=O)[O-])C(=O)[O-]
- 2-oxoglutarate (MNXM1368744; chebi:16810), C5H4O5, charge -2, SMILES O=C([O-])CCC(=O)C(=O)[O-]
- ATP (MNXM3; chebi:30616), C10H12N5O13P3, charge -4, SMILES NC1=NC=NC2=C1N=CN2[C@@H]1O[C@H](COP(=O)([O-])OP(=O)([O-])OP(=O)([O-])[O-])[C@@H](O)[C@H]1O
- N5-2,4-diaminobutanoate-N1-citryl-N3-decanoyl-N3-hydroxy-1,3-diaminopropane (MNXM818903; metacycM:CPD-21011), C23H41N4O9, charge -1, SMILES CCCCCCCCCC(=O)N(O)CCCNC(=O)CC(O)(CC(=O)NCCC([NH3+])C(=O)[O-])C(=O)[O-]
EC numbers: 6.3.2

The same reaction in each source database:
- MetaCyc RXN-19505: N5-2,4-diaminobutanoate-N1-citryl-N3-decanoyl-N3-hydroxy-1,3-diaminopropane + 2-oxoglutarate + ATP => baumannoferrin B + AMP + diphosphate + H+
- ModelSEED rxn45053: ATP + 2-Oxoglutarate + N5-2,4-diaminobutanoate-N1-citryl-N3-decanoyl-N3-hydroxy-1,3-diaminopropane = PPi + AMP + 2 H+ + baumannoferrin B
